The cooperation of Src and oncogenic Ras in tumourigenesis
Src Cooperates with Oncogenic Ras in Tumourigenesis via the JNK and PI3K Pathways in Drosophila epithelial Tissue. Carole L.C. Poon, et al. Int J Mol Sci. 2018 Jun;19(6):1585. PMC6032059, F9

Model for the cooperation of Src and oncogenic Ras in tumourigenesis. Coexpression of Src and oncogenic Ras (RasV12/ACT) results in cooperative tumourigenesis in Drosophila epithelia, resulting in invasive, overgrown tumours characterised by loss of differentiation and F-actin accumulation. Upon Src expression, JNK pathway signalling is activated and the Hippo pathway is inhibited, whilst downstream of oncogenic Ras, activation of Raf and PI3K is required for cooperative tumourigenesis with Src.

Possible Drosophila melanogaster genes, matched automatically to the figure's text: act, ras, Raf
